# tyrosine-protein phosphatase non-receptor type 23
KEGG ortholog K18040
Symbol: PTPN23
EC: 3.1.3.48

Diseases
Neurodevelopmental disorder with structural brain abnormalities (H02470)

Functional classification
KEGG Orthology (KO) > Brite Hierarchies > Protein families: metabolism > Protein phosphatases and associated proteins
KEGG Orthology (KO) > Brite Hierarchies > Protein families: signaling and cellular processes > Cilium and associated proteins
Enzymes > 3. Hydrolases > 3.1  Acting on ester bonds > 3.1.3  Phosphoric-monoester hydrolases > 3.1.3.48  protein-tyrosine-phosphatase
Protein phosphatases and associated proteins > Protein tyrosine phosphatases (PTPs) > Class I PTPs (Classical) > Non-receptor PTPs
Cilium and associated proteins > Primary cilia and associated proteins > Other primary cilia associated proteins

Genes in model organisms
Homo sapiens (human): PTPN23
Mus musculus (house mouse): Ptpn23
Drosophila melanogaster (fruit fly): mop
Rattus norvegicus (rat): Ptpn23
Danio rerio (zebrafish): ptpn23a, ptpn23b

Cross-references
GO: 0004725

References
Tanase CA. Histidine domain-protein tyrosine phosphatase interacts with Grb2 and GrpL. PLoS One 5:e14339 (2010) doi:10.1371/journal.pone.0014339
Doyotte A et al. The Bro1-related protein HD-PTP/PTPN23 is required for endosomal cargo sorting and multivesicular body morphogenesis. Proc Natl Acad Sci U S A 105:6308-13 (2008) doi:10.1073/pnas.0707601105
